Gene set: ZHANG_NO-CELL-WALL_GH3.5-1D_PST-DC3000_UP
Species: Arabidopsis thaliana
Database: PlantGSEA
Description: Induced-Other defense related that selected defense-related genes that are significantly induced in gh3.5-1D at 48 hpi with Pst DC3000(avrRpt2) (Table 2 PubmedID:17704230)
Collection: Literature

Genes (14):
ACD1 AIG1 AT1G65690 AT1G72900 ELI3-2 FRK1 GSTU10 GSTU11 GSTU3 GSTU4 MLO12 OSM34 RLP30 WRKY75
